Curated chemical-gene interactions, Comparative Toxicogenomics Database
Organism: Mus musculus

The compound results in decreased expression of mRNA:
- Afp, Gata4, Nanog, Pou5f1 (PMID 32926198)

Effects on cell and tissue processes:
- the compound results in increased apoptotic process, in Embryoid Bodies, Cells, Cultured (PMID 32926198)
- the compound results in decreased cell population proliferation, in Embryo, Mammalian, Cells, Cultured (PMID 32926198)
- the compound results in decreased cell population proliferation, in Embryoid Bodies, Cells, Cultured (PMID 32926198)
- the compound results in decreased cell population proliferation, in Embryonic Stem Cells, Cell Line (PMID 32926198)
- the compound results in decreased cellular metabolic process, in Morula (PMID 32926198)
- the compound results in increased necrotic cell death, in Embryoid Bodies, Cells, Cultured (PMID 32926198)
- [Linezolid results in increased response to xenobiotic stimulus] results in increased susceptibility to [Carbidopa co-treated with the compound], in Nervous System (PMID 33913699)

Compound: 5-Hydroxytryptophan (MeSH D006916)
